ATXN10 (Homo sapiens): relations recorded in Comparative Toxicogenomics Database
Pathway Commons computed the links between genes from records about chemicals. Many just mean that two genes share a chemical or a treatment in the cited papers.

ATXN10 has its expression controlled by FGF2 [PMID 37664457]; TP53 [PMID 15016801].
ATXN10 has its state changed by AQP7 [PMID 11972053, 32406909]; AQP9 [PMID 11972053, 19341753, 32406909]; AS3MT [PMID 28537708, 32406909]; CTSL [PMID 23968587, 32406909]; GSTO1 [PMID 16930657, 32406909]; OGA; PNP [PMID 12928150, 19248796, 32406909]; SLCO1B1 [PMID 16479312, 32406909].
ATXN10 is affected by 2,2',4,4'-Tetrabromodiphenyl ether [PMID 31675489]; 5-fluorouracil; FR900359 [PMID 37730182]; N(alpha)-methyl-L-tryptophan [PMID 31054353]; all-trans-retinoic acid [PMID 33167477]; aristolochic acid A [PMID 33212167]; arsenite(3-) [PMID 32406909]; benzatropine [PMID 34122009]; bisphenol A [PMID 37567409]; clozapine [PMID 34122009]; copper(II) sulfate [PMID 19549813]; cyclosporin A [PMID 25562108]; decabromodiphenyl ether [PMID 31675489]; enzyme inhibitor [PMID 23301498]; ethyl methanesulfonate [PMID 23649840]; ivermectin [PMID 32959892]; methyl methanesulfonate [PMID 23649840]; methylmercury chloride [PMID 28001369]; ribonucleotide; sulforaphane [PMID 31838189]; uranium atom [PMID 15672453]; urethane [PMID 28818685]; valproic acid [PMID 23179753, 29154799].
ATXN10 is in a complex with G3BP1.